UMP biosynthesis via salvage pathway in Bordetella pertussis (strain Tohama I / ATCC BAA-589 / NCTC 13251)

Class: Pyrimidine metabolism

Sub-pathway: UMP from uracil
Step 1 of 1: Uracil phosphoribosyltransferase, gene upp (BP1052), UniProt Q7VZ79, EC 2.4.2.9
  UMP + diphosphate = 5-phospho-alpha-D-ribose 1-diphosphate + uracil [RHEA:13017]
  Cofactors: Mg(2+)
  Regulation: Allosterically activated by GTP.
  Function: Catalyzes the conversion of uracil and 5-phospho-alpha-D-ribose 1-diphosphate (PRPP) to UMP and diphosphate.
  Evidence for the pathway: by sequence model
